Organism: Methanocella arvoryzae (strain DSM 22066 / NBRC 105507 / MRE50)

Member: 3-phosphoshikimate 1-carboxyvinyltransferase, gene aroA (UNCMA_22510), UniProt Q0W6Q9, EC 2.5.1.19
  3-phosphoshikimate + phosphoenolpyruvate => 5-O-(1-carboxyvinyl)-3-phosphoshikimate + phosphate [RHEA:21256]
  Location: Cytoplasm
  Evidence for the pathway: by sequence model

Sub-pathway: chorismate from D-erythrose 4-phosphate and phosphoenolpyruvate
Step 3 of 7: 3-dehydroquinate dehydratase, gene aroD (UNCMA_14530), UniProt Q0W4B8, EC 4.2.1.10
  3-dehydroquinate = 3-dehydroshikimate + H2O [RHEA:21096]
  Function: Involved in the third step of the chorismate pathway, which leads to the biosynthesis of aromatic amino acids. Catalyzes the cis-dehydration of 3-dehydroquinate (DHQ) and introduces the first double bond of the aromatic ring to yield 3-dehydroshikimate.
  Evidence for the pathway: by sequence model
Step 4 of 7: Shikimate dehydrogenase (NADP(+)), gene aroE (UNCMA_16210), UniProt Q0W4U3, EC 1.1.1.25
  shikimate + NADP(+) = 3-dehydroshikimate + NADPH + H(+) [RHEA:17737]
  Function: Involved in the biosynthesis of the chorismate, which leads to the biosynthesis of aromatic amino acids. Catalyzes the reversible NADPH linked reduction of 3-dehydroshikimate (DHSA) to yield shikimate (SA).
  Evidence for the pathway: by sequence model
Step 5 of 7: Shikimate kinase, gene aroK (UNCMA_16180), UniProt Q0W4U0, EC 2.7.1.71
  shikimate + ATP = 3-phosphoshikimate + ADP + H(+) [RHEA:13121]
  Location: Cytoplasm
  Evidence for the pathway: by sequence model
Step 7 of 7: Chorismate synthase, gene aroC (UNCMA_22500), UniProt Q0W6Q8, EC 4.2.3.5
  5-O-(1-carboxyvinyl)-3-phosphoshikimate = chorismate + phosphate [RHEA:21020]
  Cofactors: FMNH2
  Evidence for the pathway: by sequence model

Pathway: chorismate biosynthesis (metabolic intermediate biosynthesis) in Methanocella arvoryzae (strain DSM 22066 / NBRC 105507 / MRE50).
